Candidate Homo sapiens genes, from OCR of the figure and alias matching: KRAS, TP53, GAPDH, PGK1, PKM, GEM

Caption: Glycolytic enzymes in pancreatic cancer. The regulation of key enzymes is particularly important. The activation of KRAS enhances the transcription of GLUT1, promotes the glucose uptake and lactic acid production, and also promotes the activation of glycolytic enzymes (such as HK2, PFK1, and LDHA). Upregulated KRAS leads to the inhibition of TP53 pathway. The TP53 inactivation supports cell glycolysis by disrupting the translocation of GAPDH from nuclear to cytosol. MVIH inhibits the activity of PGK-1, and FX11. And NHI inhibitor and gemcitabine inhibit the LDH activity. PPP, pentose phosphate pathway; TCA, tricarboxylic acid; HK2, hexokinase 2; PFK1, Phosphofructokinase 1; LDHA, lactate dehydrogenase A; GAPDH, glyceraldehyde-3-phosphate dehydrogenase; MVIH, microvascular invasion in hepatocellular carcinoma.
Paper: Glycolysis in the progression of pancreatic cancer. Xinyao Chang, et al. Am J Cancer Res. 2022;12(2):861-872. PMC8900001, F2
Pathway figure: Glycolysis in the progression of pancreatic cancer
